NHP2 (SGD:S000002367)
Organism: Saccharomyces cerevisiae S288C
Type: Gene Ontology causal activity model

Annotated activities:
- NHP2 acts in rRNA processing [mutant phenotype: PMID 9843512]
- NHP2 acts in rRNA pseudouridine synthesis [mutant phenotype: PMID 9843512]
- NHP2 acts in snRNA pseudouridine synthesis [mutant phenotype: PMID 15962000]
Other statements:
- NHP2 (part of box H/ACA snoRNP complex) [physical interaction: PMID 9843512]